Pathway figure: Regulatory pathways of MICA/B molecules at transcriptional, epigenetic and post-translational levels
Paper: Targeting the MICA/B-NKG2D axis in cancer: from molecular structure to immunotherapeutic strategies—a narrative review. Yuwei Zheng, et al. Transl Cancer Res. 2026 Apr 28;15(4). PMC13190700, F2
Automatic matches of the figure's words to Homo sapiens gene names (unchecked): MITF, ADAM17, ADAM10, TIMP3, GATA3, GATA2, MICA, MICB, BCL11B

Caption: Regulatory pathways of MICA/B molecules at transcriptional, epigenetic and post-translational levels. ADAM10/17, a disintegrin and metalloproteinase 10/17; ADAMs, a disintegrin and metalloproteinases; BCL11B, B-cell leukemia/lymphoma 11B; CpG, cytosine-phosphate-guanine; GATA2/3, GATA binding protein 2/3; HDAC, histone deacetylase; HIF-1α, hypoxia-inducible factor 1α; MICA/B, major histocompatibility complex class I chain-related proteins A and B; MITF, microphthalmia-associated transcription factor; MMPs, matrix metalloproteinases; p53, tumor protein p53; sMICA/B, soluble MICA/B; TIMP3, tissue inhibitor of metalloproteinases 3. Created in BioRender.Li,X. (2026) https://BioRender.com/0cqhepd
